Allantoate (cpd00388) in ModelSEED biochemistry

formula C4H7N4O4, charge -1, mass 175.0; SMILES NC(=O)NC(NC(N)=O)C(=O)[O-]; InChIKey NUCLJNSWZCHRKL-UHFFFAOYSA-M

Synonyms: Allantoic acid; acetic acid, bis((aminocarbonyl)amino)-; allantoic acid; bis(carbamoylamino)acetate; bis[(aminocarbonyl)amino]acetate; diureidoacetate

KEGG C00499; MetaCyc ALLANTOATE; ChEBI 17536; BiGG alltt

Formed in:
- H2O + Allantoin => H+ + Allantoate (rxn01748, EC 3.5.2.5)
- Allantoate [outside] <=> Allantoate [inside] (rxn09697)
- H2O + (R)-Allantoin <=> H+ + Allantoate (rxn15333, EC 3.5.2.5)
- H2O + (S)(+)-Allantoin <=> H+ + Allantoate (rxn15334, EC 3.5.2.5)
- Carbamoylphosphate + Ureidoglycine => Phosphate + H+ + Allantoate (rxn56704)
Consumed in:
- H2O + Allantoate <=> Urea + Ureidoglycolate (rxn01746, EC 3.5.3.4)
- H2O + 2 H+ + Allantoate => CO2 + NH3 + Ureidoglycine (rxn01747, EC 3.5.3.9)
- 2 H2O + 2 H+ + Allantoate => CO2 + 2 NH3 + Ureidoglycolate (rxn08114, EC 3.5.3.9)
- Allantoate <=> CO2 + NH3 + CPD-598 (rxn30605)
- H2O + H+ + Allantoate <=> CO2 + NH3 + Ureidoglycine (rxn35434)